Pathway: adenosylcobalamin biosynthesis
Organism: Bradyrhizobium sp. (strain ORS 278)

Class: Cofactor biosynthesis

Member: Cobyric acid synthase, gene cobQ (BRADO4913), UniProt A4YXJ9
  Function: Catalyzes amidations at positions B, D, E, and G on adenosylcobyrinic A,C-diamide. NH(2) groups are provided by glutamine, and one molecule of ATP is hydrogenolyzed for each amidation.
  Evidence for the pathway: by sequence model
